sodium arsenite (part 6 of 17)
Rattus norvegicus, Comparative Toxicogenomics Database, MeSH C017947

- [sodium arsenite co-treated with Lipopolysaccharides] results in increased expression of NLRP3 protein (PMID 35963424)
- [sodium arsenite results in increased abundance of Arsenic] which results in increased expression of NLRP3 protein (PMID 38056122, 39657381)
- zingerone inhibits the reaction [sodium arsenite results in increased expression of NLRP3 mRNA] (PMID 38897041)
- sodium arsenite results in decreased methylation of and results in decreased acetylation of NMDAR1 promoter (PMID 38578163)
- Atorvastatin inhibits the reaction [sodium arsenite results in increased expression of NOS2 mRNA] (PMID 25058445)
- Atorvastatin inhibits the reaction [sodium arsenite results in increased expression of NOS2 protein] (PMID 25218292)
- [sodium arsenite results in increased abundance of Arsenic] which results in increased expression of NOS2 mRNA (PMID 35307918, 36822304)
- [sodium arsenite results in increased abundance of Arsenic] which results in increased expression of NOS2 protein (PMID 39693001)
- Telmisartan inhibits the reaction [sodium arsenite results in increased expression of NOS2] (PMID 26439596)
- zingerone inhibits the reaction [[sodium arsenite results in increased abundance of Arsenic] which results in increased expression of NOS2 mRNA] (PMID 36822304)
- Arsenic inhibits the reaction [[sodium arsenite results in increased abundance of Arsenic] which results in decreased expression of NOS3 protein] (PMID 33026618)
- Atorvastatin inhibits the reaction [sodium arsenite results in decreased expression of and results in decreased phosphorylation of NOS3 protein] (PMID 25058445)
- Atorvastatin inhibits the reaction [sodium arsenite results in decreased expression of NOS3 mRNA] (PMID 25058445)
- Atorvastatin inhibits the reaction [sodium arsenite results in increased expression of NOS3 protein] (PMID 25218292)
- sodium arsenite results in decreased expression of and results in decreased phosphorylation of NOS3 protein (PMID 25058445)
- [sodium arsenite results in increased abundance of Arsenic] which results in decreased expression of NOS3 protein (PMID 33026618)
- acetovanillone inhibits the reaction [sodium arsenite results in increased expression of NOX2 protein] (PMID 39201564)
- Matrines inhibits the reaction [sodium arsenite results in increased expression of NOX2 protein] (PMID 39201564)
- Atorvastatin inhibits the reaction [sodium arsenite results in increased expression of NOX4 mRNA] (PMID 25218292)
- Grape Seed Extract inhibits the reaction [sodium arsenite results in increased expression of NOX4 protein] (PMID 21605584)
- Silybin inhibits the reaction [sodium arsenite results in increased expression of NOX4] (PMID 24062023)
- [sodium arsenite results in increased abundance of Arsenic] which results in decreased expression of NPHS1 protein (PMID 36822304)
- zingerone inhibits the reaction [[sodium arsenite results in increased abundance of Arsenic] which results in decreased expression of NPHS1 protein] (PMID 36822304)
- Cyclosporine inhibits the reaction [[sodium arsenite results in increased abundance of Arsenic] which results in increased expression of NPPA mRNA] (PMID 33481702)
- [sodium arsenite results in increased abundance of Arsenic] which results in increased expression of NPPA mRNA (PMID 33481702)
- Cyclosporine inhibits the reaction [[sodium arsenite results in increased abundance of Arsenic] which results in increased expression of NPPB mRNA] (PMID 33481702)
- [sodium arsenite results in increased abundance of Arsenic] which results in increased expression of NPPB mRNA (PMID 33481702)
- carvacrol inhibits the reaction [sodium arsenite results in decreased expression of NQO1 mRNA] (PMID 39318027)
- Dithiothreitol inhibits the reaction [sodium arsenite inhibits the reaction [dexamethasone 21-methanesulfonate binds to NR3C1 protein]] (PMID 2226332)
- Dithiothreitol inhibits the reaction [sodium arsenite inhibits the reaction [Dexamethasone binds to NR3C1 protein]] (PMID 2226332)
- sodium arsenite inhibits the reaction [dexamethasone 21-methanesulfonate binds to NR3C1 protein] (PMID 2226332)
- sodium arsenite inhibits the reaction [Dexamethasone binds to NR3C1 protein] (PMID 2226332)
- sodium arsenite inhibits the reaction [NR3C1 protein binds to dexamethasone oxetanone] (PMID 1597467)
- sodium arsenite results in decreased expression of and affects the localization of NRF1 protein (PMID 27425645)
- Curcumin inhibits the reaction [sodium arsenite results in decreased expression of NTRK2 protein] (PMID 29723552)
- [sodium arsenite results in increased abundance of Arsenic] which results in decreased expression of ODF1 mRNA (PMID 38798119)
- [sodium arsenite results in increased abundance of Arsenic] which results in decreased expression of ODF2 mRNA (PMID 38798119)
- alpha-Tocopherol inhibits the reaction [sodium arsenite results in decreased activity of OGDH protein] (PMID 12915223)
- Ascorbic Acid inhibits the reaction [sodium arsenite results in decreased activity of OGDH protein] (PMID 12915223)
- [sodium arsenite results in increased abundance of Arsenic] which results in increased expression of OGG1 mRNA (PMID 31542844)
- [alpha-Tocopherol co-treated with Ascorbic Acid] inhibits the reaction [sodium arsenite results in increased expression of PADI4 mRNA] (PMID 39325335)
- [Ascorbic Acid co-treated with alpha-Tocopherol] inhibits the reaction [sodium arsenite results in increased expression of PADI4 mRNA] (PMID 37704839)
- 2-chloro-5-nitrobenzanilide inhibits the reaction [[sodium arsenite co-treated with Cadmium Chloride] results in increased expression of PARP1 mRNA] (PMID 28283887)
- 2-chloro-5-nitrobenzanilide inhibits the reaction [[sodium arsenite co-treated with Cadmium Chloride] results in increased expression of PARP1 protein] (PMID 28283887)
- 2-chloro-5-nitrobenzanilide inhibits the reaction [[sodium arsenite co-treated with lead acetate co-treated with Cadmium Chloride] results in increased expression of and results in increased cleavage of PARP1 protein] (PMID 28283887)
- 2-chloro-5-nitrobenzanilide inhibits the reaction [[sodium arsenite co-treated with lead acetate co-treated with Cadmium Chloride] results in increased expression of PARP1 mRNA] (PMID 28283887)
- 2-chloro-5-nitrobenzanilide inhibits the reaction [[sodium arsenite co-treated with lead acetate co-treated with Cadmium Chloride] results in increased expression of PARP1 protein] (PMID 28283887)
- 2-chloro-5-nitrobenzanilide inhibits the reaction [sodium arsenite results in increased cleavage of PARP1 protein] (PMID 28283887)
- 3-aminobenzamide inhibits the reaction [[sodium arsenite co-treated with lead acetate co-treated with Cadmium Chloride] results in increased cleavage of PARP1 protein] (PMID 28283887)
- 3-aminobenzamide inhibits the reaction [sodium arsenite results in increased cleavage of PARP1 protein] (PMID 28283887)
- Cadmium Chloride inhibits the reaction [sodium arsenite results in increased cleavage of PARP1 protein] (PMID 28283887)
- CR8 compound analog inhibits the reaction [[sodium arsenite co-treated with Cadmium Chloride co-treated with lead acetate] results in increased expression of PARP1 protein] (PMID 28283887)
- [lead acetate co-treated with sodium arsenite] results in increased expression of and results in increased cleavage of PARP1 protein (PMID 28283887)
- Polysaccharides inhibits the reaction [sodium arsenite results in increased expression of PARP1 protein] (PMID 31163222)
- PPARG protein affects the reaction [[sodium arsenite co-treated with lead acetate co-treated with Cadmium Chloride] results in increased expression of and results in increased cleavage of PARP1 protein] (PMID 28283887)
- PPARG protein affects the reaction [sodium arsenite results in increased cleavage of PARP1 protein] (PMID 28283887)
- PS1145 inhibits the reaction [sodium arsenite results in increased cleavage of PARP1 protein] (PMID 19616567)
- pyrazolanthrone inhibits the reaction [[sodium arsenite co-treated with Cadmium Chloride co-treated with lead acetate] results in increased expression of PARP1 protein] (PMID 28283887)
- [sodium arsenite co-treated with Cadmium Chloride] results in increased expression of and results in increased cleavage of PARP1 protein (PMID 28283887)
- [sodium arsenite co-treated with Cadmium Chloride] results in increased expression of PARP1 mRNA (PMID 28283887)
- [sodium arsenite co-treated with lead acetate co-treated with Cadmium Chloride] results in increased expression of and results in increased cleavage of PARP1 protein (PMID 28283887)
- [sodium arsenite co-treated with lead acetate co-treated with Cadmium Chloride] results in increased expression of PARP1 mRNA (PMID 28283887)
- [sodium arsenite co-treated with lead acetate] results in increased expression of PARP1 mRNA (PMID 28283887)
- [[sodium arsenite results in increased abundance of Arsenic] which co-treated with Zinc deficiency] results in increased cleavage of PARP1 protein (PMID 31542844)
- sodium arsenite results in increased expression of and results in increased cleavage of PARP1 protein (PMID 28283887)
- Succimer inhibits the reaction [sodium arsenite results in increased expression of PARP1 protein] (PMID 31163222)
- Taurine inhibits the reaction [sodium arsenite results in increased cleavage of PARP1 protein] (PMID 19616567)
- sodium arsenite inhibits the reaction [[Dexamethasone co-treated with Cyclic AMP] results in increased expression of PCK1 mRNA] (PMID 8971075)
- Methylnitrosourea promotes the reaction [sodium arsenite results in increased expression of PCNA protein] (PMID 38977090)
- Polysaccharides inhibits the reaction [sodium arsenite results in increased expression of PCNA protein] (PMID 31163222)
- sodium arsenite promotes the reaction [Methylnitrosourea results in increased expression of PCNA protein] (PMID 38977090)
- Exenatide inhibits the reaction [[sodium arsenite results in increased abundance of Arsenic] which affects the localization of PDX1 protein] (PMID 39657381)
- N-(1,2,3,5,6,7-hexahydro-S-indacen-4-ylcarbamoyl)-4-(2-hydroxy-2-propanyl)-2-furansulfonamide inhibits the reaction [[sodium arsenite results in increased abundance of Arsenic] which affects the localization of PDX1 protein] (PMID 39657381)
- [sodium arsenite results in increased abundance of Arsenic] which affects the expression of PDX1 mRNA (PMID 31542844)
- [sodium arsenite results in increased abundance of Arsenic] which affects the localization of PDX1 protein (PMID 39657381)
- Zinc deficiency affects the reaction [[sodium arsenite results in increased abundance of Arsenic] which affects the expression of PDX1 mRNA] (PMID 31542844)
- [sodium arsenite results in increased abundance of Arsenic] which results in increased expression of PECAM1 protein (PMID 37999580)
- [alpha-Tocopherol co-treated with Ascorbic Acid] inhibits the reaction [sodium arsenite results in increased expression of PGAM1 mRNA] (PMID 39325335)
- Benzo(a)pyrene promotes the reaction [sodium arsenite results in increased expression of PGAM1 protein] (PMID 16456883)
- sodium arsenite promotes the reaction [Benzo(a)pyrene results in increased expression of PGAM1 protein] (PMID 16456883)
- Rosiglitazone inhibits the reaction [sodium arsenite results in decreased expression of PINK1 protein] (PMID 30551535)
- Taurine inhibits the reaction [sodium arsenite results in decreased expression of PINK1 protein] (PMID 30551535)
- Methylnitrosourea promotes the reaction [sodium arsenite results in increased expression of PKM protein] (PMID 38977090)
- [sodium arsenite co-treated with lead acetate co-treated with Cadmium Chloride] affects the expression of PLP1 protein (PMID 23680456)
- [Ascorbic Acid co-treated with alpha-Tocopherol] inhibits the reaction [sodium arsenite results in increased expression of POMC protein] (PMID 37704839)
- [sodium arsenite co-treated with lead acetate co-treated with Cadmium Chloride] results in decreased expression of POU4F2 protein (PMID 23680456)
- [Cadmium Chloride co-treated with sodium arsenite] results in increased expression of PPARG protein (PMID 28283887)
- CR8 compound analog inhibits the reaction [[sodium arsenite co-treated with Cadmium Chloride co-treated with lead acetate] results in increased expression of PPARG protein] (PMID 28283887)
- CR8 compound inhibits the reaction [[sodium arsenite co-treated with lead acetate co-treated with Cadmium Chloride] results in increased phosphorylation of PPARG protein] (PMID 24481447)
- [lead acetate co-treated with sodium arsenite co-treated with Cadmium Chloride] results in increased expression of PPARG protein (PMID 28283887)
- [lead acetate co-treated with sodium arsenite] results in increased expression of PPARG protein (PMID 28283887)
- pyrazolanthrone inhibits the reaction [[sodium arsenite co-treated with Cadmium Chloride co-treated with lead acetate] results in increased expression of PPARG protein] (PMID 28283887)
- Rosiglitazone inhibits the reaction [sodium arsenite results in decreased expression of PPARG protein] (PMID 30551535)
- [sodium arsenite co-treated with lead acetate co-treated with Cadmium Chloride] results in increased phosphorylation of and results in increased activity of PPARG protein (PMID 24481447)
- T 0070907 inhibits the reaction [[sodium arsenite co-treated with lead acetate co-treated with Cadmium Chloride] results in decreased expression of PPARG protein] (PMID 24481447)
- T 0070907 inhibits the reaction [[sodium arsenite co-treated with lead acetate co-treated with Cadmium Chloride] results in increased phosphorylation of PPARG protein] (PMID 24481447)
- Taurine inhibits the reaction [sodium arsenite results in decreased expression of PPARG protein] (PMID 30551535)
- Curcumin inhibits the reaction [sodium arsenite results in increased phosphorylation of PPP1CA protein] (PMID 27966075)
- Curcumin inhibits the reaction [sodium arsenite results in decreased phosphorylation of PPP1R1B protein] (PMID 27966075)
- Acetylcysteine inhibits the reaction [sodium arsenite results in decreased secretion of PRL protein] (PMID 27151894)
- [sodium arsenite results in increased abundance of Arsenic] which results in decreased expression of PRM1 mRNA (PMID 38798119)
- [sodium arsenite results in increased abundance of Arsenic] which results in decreased expression of PRM1 protein (PMID 38798119)
- sodium arsenite inhibits the reaction [Acetaminophen results in decreased activity of PTGS2 protein] (PMID 24448467)
- [sodium arsenite results in increased abundance of Arsenic] which results in increased expression of PTGS2 mRNA (PMID 36822304)
- Telmisartan inhibits the reaction [sodium arsenite results in increased expression of PTGS2] (PMID 26439596)
- zingerone inhibits the reaction [[sodium arsenite results in increased abundance of Arsenic] which results in increased expression of PTGS2 mRNA] (PMID 36822304)
- [sodium arsenite co-treated with Cadmium Chloride co-treated with lead acetate] results in decreased expression of PTHLH protein (PMID 23604592)
- Dietary Fats promotes the reaction [sodium arsenite results in increased expression of PYCARD protein] (PMID 38042275)
- N-(1,2,3,5,6,7-hexahydro-S-indacen-4-ylcarbamoyl)-4-(2-hydroxy-2-propanyl)-2-furansulfonamide inhibits the reaction [[sodium arsenite results in increased abundance of Arsenic] which results in increased expression of PYCARD protein] (PMID 39657381)
- N-(1,2,3,5,6,7-hexahydro-S-indacen-4-ylcarbamoyl)-4-(2-hydroxy-2-propanyl)-2-furansulfonamide inhibits the reaction [sodium arsenite results in increased expression of PYCARD protein] (PMID 38564859)
- [sodium arsenite results in increased abundance of Arsenic] which results in increased expression of PYCARD protein (PMID 39657381)
- Cyclosporine inhibits the reaction [[sodium arsenite results in increased abundance of Arsenic] which results in increased expression of RCAN1 mRNA] (PMID 33481702)
- [sodium arsenite results in increased abundance of Arsenic] which results in increased expression of RCAN1 mRNA (PMID 33481702)
- Acetylcarnitine inhibits the reaction [sodium arsenite results in increased expression of RELA protein] (PMID 29278859)
- [Ascorbic Acid co-treated with alpha-Tocopherol] inhibits the reaction [sodium arsenite results in increased expression of RELA protein] (PMID 37704839)
- Calcitriol inhibits the reaction [sodium arsenite results in increased expression of and results in increased phosphorylation of RELA protein] (PMID 39771102)
- ethyl 6-(N-(2-chloro-4-fluorophenyl)sulfamoyl)cyclohex-1-ene-1-carboxylate inhibits the reaction [sodium arsenite results in increased expression of and results in increased phosphorylation of RELA protein] (PMID 39083929, 39771102)
- ethyl 6-(N-(2-chloro-4-fluorophenyl)sulfamoyl)cyclohex-1-ene-1-carboxylate inhibits the reaction [sodium arsenite results in increased phosphorylation of RELA protein] (PMID 36988786)
- Ginkgo biloba extract inhibits the reaction [sodium arsenite results in increased expression of and results in increased phosphorylation of RELA protein] (PMID 34251737)
- Ginkgo biloba extract inhibits the reaction [sodium arsenite results in increased expression of RELA mRNA] (PMID 34251737)
- p-coumaric acid inhibits the reaction [sodium arsenite results in increased expression of RELA mRNA] (PMID 24497207)
- pyrazolanthrone inhibits the reaction [sodium arsenite results in increased phosphorylation of RELA protein] (PMID 19616567)
- SB 203580 inhibits the reaction [sodium arsenite results in increased phosphorylation of RELA protein] (PMID 19616567)
- SOCS1 protein inhibits the reaction [sodium arsenite results in increased phosphorylation of RELA protein] (PMID 36988786)
- [sodium arsenite results in increased abundance of Arsenic] which results in increased expression of RELA protein (PMID 38056122)
- sodium arsenite results in increased expression of and results in increased phosphorylation of RELA protein (PMID 34251737, 39083929, 39771102)
- Taurine inhibits the reaction [sodium arsenite results in increased expression of RELA protein] (PMID 19429265, 19672740)
- Taurine inhibits the reaction [sodium arsenite results in increased phosphorylation of RELA protein] (PMID 19616567)
- [alpha-Tocopherol co-treated with Ascorbic Acid] inhibits the reaction [sodium arsenite results in increased expression of RHOA mRNA] (PMID 39325335)
- Methylnitrosourea promotes the reaction [sodium arsenite results in increased expression of and results in increased phosphorylation of RPS6KB1 protein] (PMID 38977090)
- sodium arsenite promotes the reaction [Methylnitrosourea results in increased expression of and results in increased phosphorylation of RPS6KB1 protein] (PMID 38977090)
- sodium arsenite results in increased expression of and results in increased phosphorylation of RPS6KB1 protein (PMID 38977090)
- [alpha-Tocopherol co-treated with Ascorbic Acid] inhibits the reaction [sodium arsenite results in decreased expression of RSRC1 mRNA] (PMID 39325335)
- [Ascorbic Acid co-treated with alpha-Tocopherol] inhibits the reaction [sodium arsenite results in decreased expression of RSRC1 mRNA] (PMID 37704839)
- [Ascorbic Acid co-treated with alpha-Tocopherol] inhibits the reaction [sodium arsenite results in decreased expression of SELENOI mRNA] (PMID 37704839)
- N-(1,2,3,5,6,7-hexahydro-S-indacen-4-ylcarbamoyl)-4-(2-hydroxy-2-propanyl)-2-furansulfonamide inhibits the reaction [[sodium arsenite co-treated with Lipopolysaccharides] results in increased expression of SERPINH1 protein] (PMID 35963424)
- SERPINH1 protein promotes the reaction [[sodium arsenite co-treated with Lipopolysaccharides] results in increased expression of TIMP1 mRNA] (PMID 35963424)
- [sodium arsenite co-treated with Lipopolysaccharides] results in increased expression of SERPINH1 mRNA (PMID 35963424)
- [sodium arsenite co-treated with Lipopolysaccharides] results in increased expression of SERPINH1 protein (PMID 35963424)
- Acetylcysteine inhibits the reaction [sodium arsenite results in increased expression of and results in increased phosphorylation of SHC1 protein] (PMID 33360347)
- RTKI cpd inhibits the reaction [sodium arsenite results in increased phosphorylation of SHC1 protein] (PMID 9710602)
- sodium arsenite results in increased expression of and results in increased phosphorylation of SHC1 protein (PMID 33360347)
- Suramin inhibits the reaction [sodium arsenite results in increased phosphorylation of SHC1 protein] (PMID 9710602)
- Acetylcysteine inhibits the reaction [sodium arsenite results in decreased expression of SIRT1 protein] (PMID 33360347)
- Melatonin inhibits the reaction [[sodium arsenite results in increased abundance of Arsenic] which results in increased expression of SIRT1 protein] (PMID 35598369, 38229313)
- [sodium arsenite results in increased abundance of Arsenic] which results in increased expression of SIRT1 protein (PMID 35598369, 38229313)
- Curcumin inhibits the reaction [sodium arsenite results in decreased expression of SLC18A2 protein] (PMID 27966075)
- sodium arsenite results in decreased expression of and results in decreased activity of SLC1A2 protein (PMID 22020379)
- sodium arsenite results in decreased expression of and results in decreased activity of SLC1A3 protein (PMID 22020379)
- Methylnitrosourea promotes the reaction [sodium arsenite results in increased expression of SLC2A1 protein] (PMID 38977090)
- Exenatide inhibits the reaction [[sodium arsenite results in increased abundance of Arsenic] which affects the localization of SLC2A2 protein] (PMID 39657381)
- N-(1,2,3,5,6,7-hexahydro-S-indacen-4-ylcarbamoyl)-4-(2-hydroxy-2-propanyl)-2-furansulfonamide inhibits the reaction [[sodium arsenite results in increased abundance of Arsenic] which affects the localization of SLC2A2 protein] (PMID 39657381)
- [sodium arsenite results in increased abundance of Arsenic] which affects the localization of SLC2A2 protein (PMID 39657381)
- [Ascorbic Acid co-treated with alpha-Tocopherol] inhibits the reaction [sodium arsenite results in decreased expression of SLC46A1 mRNA] (PMID 37704839)
- [Acetylcysteine co-treated with Atorvastatin] inhibits the reaction [sodium arsenite affects the localization of SLC4A1 protein] (PMID 20946910)
- Grape Seed Extract inhibits the reaction [sodium arsenite results in increased phosphorylation of SMAD2 protein] (PMID 21605584)
- TGFB1 promotes the reaction [sodium arsenite results in increased phosphorylation of SMAD2 protein] (PMID 38714084)
- candesartan cilexetil inhibits the reaction [sodium arsenite results in increased expression of SMAD3 protein modified form] (PMID 27889505)
- coenzyme Q10 inhibits the reaction [sodium arsenite results in increased expression of SMAD3 mRNA] (PMID 27174133)
- Grape Seed Extract inhibits the reaction [sodium arsenite results in increased phosphorylation of SMAD3 protein] (PMID 21605584)
- naringin inhibits the reaction [sodium arsenite results in increased expression of SMAD3 mRNA] (PMID 27174133)
- TGFB1 promotes the reaction [sodium arsenite results in increased phosphorylation of SMAD3 protein] (PMID 38714084)
- candesartan cilexetil inhibits the reaction [sodium arsenite results in increased expression of SMAD4 protein] (PMID 27889505)
- Melatonin inhibits the reaction [sodium arsenite promotes the reaction [SNCA protein binds to SNCA protein]] (PMID 17645694)
- sodium arsenite promotes the reaction [SNCA protein binds to SNCA protein] (PMID 17645694)
- SOCS1 protein inhibits the reaction [sodium arsenite results in increased expression of TLR4 protein] (PMID 36988786)
- SOCS1 protein inhibits the reaction [sodium arsenite results in increased expression of TNF protein] (PMID 36988786)
- Benzo(a)pyrene promotes the reaction [sodium arsenite results in increased expression of SOD1 protein] (PMID 16456883)
- Calcium affects the reaction [sodium arsenite results in decreased activity of SOD1 protein] (PMID 24184500)
- [Calcium co-treated with Zinc] affects the reaction [monoisoamyl-2,3-dimercaptosuccinate affects the reaction [sodium arsenite results in decreased activity of SOD1 protein]] (PMID 24184500)
- [Calcium co-treated with Zinc] affects the reaction [sodium arsenite results in decreased activity of SOD1 protein] (PMID 24184500)
- lead acetate promotes the reaction [sodium arsenite results in decreased activity of SOD1 protein] (PMID 23906897)
- monoisoamyl-2,3-dimercaptosuccinate affects the reaction [sodium arsenite results in decreased activity of SOD1 protein] (PMID 24184500)
- monoisoamyl-2,3-dimercaptosuccinate inhibits the reaction [lead acetate promotes the reaction [sodium arsenite results in decreased activity of SOD1 protein]] (PMID 23906897)
- monoisoamyl-2,3-dimercaptosuccinate inhibits the reaction [sodium arsenite promotes the reaction [lead acetate results in decreased activity of SOD1 protein]] (PMID 23906897)
- monoisoamyl-2,3-dimercaptosuccinate inhibits the reaction [sodium arsenite results in decreased activity of SOD1 protein] (PMID 23644418, 23906897)
- sodium arsenite promotes the reaction [Benzo(a)pyrene results in increased expression of SOD1 protein] (PMID 16456883)
- sodium arsenite promotes the reaction [lead acetate results in decreased activity of SOD1 protein] (PMID 23906897)
- [sodium arsenite results in increased abundance of Arsenic] which results in decreased expression of SOD1 mRNA (PMID 33171135)
- [sodium arsenite results in increased abundance of Arsenic] which results in increased expression of SOD1 mRNA (PMID 33127376, 36757007)
- Sodium Selenite inhibits the reaction [sodium arsenite results in decreased expression of SOD1 mRNA] (PMID 23603382)
- Thioctic Acid inhibits the reaction [sodium arsenite results in decreased activity of SOD1 protein] (PMID 15804455)
- Zinc affects the reaction [sodium arsenite results in decreased activity of SOD1 protein] (PMID 24184500)
- 3,4-dihydroxyphenylethanol inhibits the reaction [sodium arsenite results in decreased expression of and results in decreased activity of SOD2 protein] (PMID 28225195)
- Ascorbic Acid inhibits the reaction [sodium arsenite results in decreased expression of SOD2 mRNA] (PMID 20122981, 20876158, 21554548)
- Calcium affects the reaction [sodium arsenite results in decreased activity of SOD2 protein] (PMID 24184500)
- [Calcium co-treated with Zinc] affects the reaction [monoisoamyl-2,3-dimercaptosuccinate affects the reaction [sodium arsenite results in decreased activity of SOD2 protein]] (PMID 24184500)
- [Calcium co-treated with Zinc] affects the reaction [sodium arsenite results in decreased activity of SOD2 protein] (PMID 24184500)
- Ellagic Acid inhibits the reaction [sodium arsenite results in decreased expression of SOD2 mRNA] (PMID 29935397)
- lead acetate promotes the reaction [sodium arsenite results in decreased activity of SOD2 protein] (PMID 23906897)
- monoisoamyl-2,3-dimercaptosuccinate affects the reaction [sodium arsenite results in decreased activity of SOD2 protein] (PMID 24184500)
- monoisoamyl-2,3-dimercaptosuccinate inhibits the reaction [lead acetate promotes the reaction [sodium arsenite results in decreased activity of SOD2 protein]] (PMID 23906897)
- monoisoamyl-2,3-dimercaptosuccinate inhibits the reaction [sodium arsenite promotes the reaction [lead acetate results in decreased activity of SOD2 protein]] (PMID 23906897)
- monoisoamyl-2,3-dimercaptosuccinate inhibits the reaction [sodium arsenite results in decreased activity of SOD2 protein] (PMID 23644418, 23906897)
- Plant Extracts inhibits the reaction [sodium arsenite results in decreased expression of SOD2 mRNA] (PMID 20876158, 21554548)
- sodium arsenite promotes the reaction [lead acetate results in decreased activity of SOD2 protein] (PMID 23906897)
- sodium arsenite results in decreased expression of and results in decreased activity of SOD2 protein (PMID 26767369, 28225195)
- [sodium arsenite results in increased abundance of Arsenic] which results in decreased expression of SOD2 mRNA (PMID 33171135)
- [sodium arsenite results in increased abundance of Arsenic] which results in increased expression of SOD2 mRNA (PMID 33127376)
- Thioctic Acid inhibits the reaction [sodium arsenite results in decreased activity of SOD2 protein] (PMID 15804455)
- Zinc affects the reaction [sodium arsenite results in decreased activity of SOD2 protein] (PMID 24184500)
- SORT1 mutant form inhibits the reaction [sodium arsenite results in decreased susceptibility to [TNF protein co-treated with Cycloheximide]] (PMID 22555848)
- Acetylcysteine inhibits the reaction [sodium arsenite results in decreased expression of SP1 protein] (PMID 33360347)
- [sodium arsenite results in increased abundance of Arsenic] which results in decreased expression of SPACA1 mRNA (PMID 38798119)
- [sodium arsenite results in increased abundance of Arsenic] which results in decreased expression of SPEM1 mRNA (PMID 38798119)
- [sodium arsenite results in increased abundance of Arsenic] which results in decreased expression of SPEM1 protein (PMID 38798119)
- [Ascorbic Acid co-treated with alpha-Tocopherol] inhibits the reaction [sodium arsenite results in increased expression of SPSB1 mRNA] (PMID 37704839)
- [[sodium arsenite results in increased abundance of Arsenic] co-treated with [Sodium Fluoride results in increased abundance of Fluorides]] results in increased expression of SQSTM1 mRNA (PMID 31844926)
- [[sodium arsenite results in increased abundance of Arsenic] co-treated with [Sodium Fluoride results in increased abundance of Fluorides]] results in increased expression of SQSTM1 protein (PMID 31844926)
- [sodium arsenite results in increased abundance of Arsenic] which results in increased expression of SQSTM1 mRNA (PMID 31844926)
